Regulon: NarP regulon
Organism: Photobacterium profundum SS9
Source: RegPrecise 3
Regulator type: Transcription factor
Regulation mode: activator (repressor)
Size: 37 genes in 12 operons
Method: comparative genomics reconstruction; positions are relative to the first gene's start codon
Biological process: Nitrate and nitrite respiration
Effector: Nitrite; Nitrate
Regulator family: LuxR
Regulator locus tag: PBPRA0849
Regulog: NarP - Vibrionales

Regulated operons:
Operon nirB3
  Site: TAACCCTTTAGTAGTA at -205 (score 4.8)
  nirB3 (PBPRA2525): Nitrite reductase large subunit (EC 1.7.1.4)
Operon nrfA
  Site: TACCCAATAAGGGGTA at -209 (score 5)
  nrfA (PBPRA1258): Nitrite reductase, cytochrome c(552)
Operon napF-napD-napA-napB-napC
  Site: TAGCCCTAAGTGGGTA at -164 (score 4.4)
  napF (PBPRA0851): Periplasmic nitrate reductase, ferredoxin-type protein NapF
  napD (PBPRA0852): Periplasmic nitrate reductase component NapD
  napA (PBPRA0853): Periplasmic nitrate reductase precursor (EC 1.7.99.4)
  napB (PBPRA0854): Nitrate reductase cytochrome c550-type subunit
  napC (PBPRA0855): Cytochrome c-type protein NapC
Operon aspA-dcuA
  Site: TACCACTAAAGGGGAG at -143 (score 4.4)
  aspA (PBPRA3391): Aspartate ammonia-lyase (EC 4.3.1.1)
  dcuA (PBPRA3392): C4-dicarboxylate transporter
Operon pckA
  Site: TACCCCTTTAGGGTTG at -99 (score 4.7)
  pckA (PBPRA3485): Phosphoenolpyruvate carboxykinase (EC 4.1.1.49)
Operon dmsD-dmsX
  Site: TACTCTTTAAGTGGTA at -286 (score 4.5)
  dmsD (PBPRB0331): Dimethyl sulfoxide reductase chaperone protein dmsD
  dmsX (PBPRB0332): Predicted ferredoxin
Operon dmsA
  Site: TACCACTTAAAGAGTA at -93 (score 4.7)
  dmsA (PBPRB0330): Dimethyl sulfoxide reductase, chain A (EC 1.8.99.-)
Operon nrfB-nfrC-nrfD-nrfE-nrfX-nrfF
  Sites: TACCCCTTATTGGGTA at -428 (score 4.8); TGCTACTTAAGGGGTA at -304 (score 4.6)
  nrfB (PBPRA1259): Cytochrome c-type protein NrfB precursor
  nfrC (PBPRA1260): Nitrite reductase, Fe-S center subunit
  nrfD (PBPRA1261): Nitrite reductase, NrfD component
  nrfE (PBPRA1262): Nitrite reductase, cytochrome c-type heme lyase subunit nrfE
  nrfX (PBPRA1263): Nitrite reductase, predicted component NrfX
  nrfF (PBPRA1264): Nitrite reductase, cytochrome c-type heme lyase subunit nrfF
Operon nirB-nirD-nirC-cysG
  Site: TACCCCTTTAGGGCTA at -106 (score 5.1)
  nirB (PBPRA1428): Nitrite reductase large subunit (EC 1.7.1.4)
  nirD (PBPRA1427): Nitrite reductase small subunit (EC 1.7.1.4)
  nirC (PBPRA1426): Nitrite transporter, FNT family
  cysG (PBPRA1425): Uroporphyrinogen-III methyltransferase (EC 2.1.1.107)
Operon cysG2-nirB2-nirD2-narK2
  Site: TACTACTAAAGGGTTA at -262 (score 4.9)
  cysG2 (PBPRA2524): Uroporphyrinogen-III methyltransferase (EC 2.1.1.107)
  nirB2 (PBPRA2523): Nitrite reductase large subunit (EC 1.7.1.4)
  nirD2 (PBPRA2522): Nitrite reductase small subunit (EC 1.7.1.4)
  narK2 (PBPRA2521): Nitrate/nitrite antiporter
Operon ccmA-ccmB-ccmC-ccmE-ccmF-ccmG-ccmH-ccmH
  Site: TTTTACTATAGGGGTA at -156 (score 4)
  ccmA (PBPRA0948): ABC transporter involved in cytochrome c biogenesis, ATPase component CcmA
  ccmB (PBPRA0949): ABC transporter involved in cytochrome c biogenesis, CcmB subunit
  ccmC (PBPRA0950): Cytochrome c-type biogenesis protein CcmC, putative heme lyase for CcmE
  ccmE (PBPRA0951): Cytochrome c-type biogenesis protein CcmE, heme chaperone
  ccmF (PBPRA0952): Cytochrome c heme lyase, subunit CcmF
  ccmG (PBPRA0953): Cytochrome c-type biogenesis protein CcmG/DsbE, thiol:disulfide oxidoreductase
  ccmH (PBPRA0954): Cytochrome c heme lyase, subunit CcmH
  ccmH (PBPRA0955): Cytochrome c heme lyase, subunit CcmH
Operon narQ-narP
  Sites: TACCCACTTAGGGCTA at -168 (score 4.6); TAATACTAAAGTATTA at -65 (score 4.3)
  narQ (PBPRA0850): Nitrate/nitrite sensor protein NarQ (EC 2.7.3.-)
  narP (PBPRA0849): Nitrate/nitrite response regulator protein NarP, LuxR family
